Naphthalene degradation

ModelSEED model template for Gram-negative bacteria, version 7. Each reaction is followed by the functional roles that bring it into a model.

H2O + NAD + Salicylaldehyde <=> NADH + 2 H+ + SALC (rxn02107; conditional)
NADH + O2 + H+ + SALC => H2O + NAD + Gentisate (rxn07523; conditional)
NADH + O2 + H+ + Naphthalene => NAD + cis-1,2-Dihydronaphthalene-1,2-diol (rxn02125; conditional)
NAD + cis-1,2-Dihydronaphthalene-1,2-diol <=> NADH + H+ + 1,2-Naphthalenediol (rxn02877; conditional)
O2 + 1,2-Naphthalenediol => H+ + 2-Hydroxychromene-2-carboxylate (rxn02878; conditional)
Fumarate + 2-Methylnaphthalene => Naphthyl-2-methyl-succinic acid (rxn04712; conditional)
  requires: Spore photoproduct lyase (EC 4.1.99.-)
Succinyl-CoA + Naphthyl-2-methyl-succinic acid <=> Succinate + Naphthyl-2-methyl-succinyl-CoA (rxn04713; conditional)
H2O + Naphthyl-2-methylene-succinyl-CoA <=> Naphthyl-2-hydroxymethyl-succinyl CoA (rxn04715; conditional)
CoA + Naphthyl-2-oxomethyl-succinyl-CoA <=> Succinyl-CoA + 2-Naphthoyl-CoA (rxn04717; conditional)
H2O + 2-Naphthoyl-CoA => CoA + 2 H+ + 2-Naphthoic acid (rxn07671; conditional)
NADH + O2 + H+ + 1-Methylnaphthalene => NAD + cis-1,2-Dihydroxy-1,2-dihydro-8-methylnaphthalene (rxn04718; conditional)
NAD + cis-1,2-Dihydroxy-1,2-dihydro-8-methylnaphthalene <=> NADH + H+ + 1,2-Dihydroxy-8-methylnaphthalene (rxn04719; conditional)
O2 + 1,2-Dihydroxy-8-methylnaphthalene => H+ + 2-Hydroxy-8-methylchromene-2-carboxylate (rxn04720; gapfilling)
2-Hydroxy-8-methylchromene-2-carboxylate <=> 2-Hydroxy-3-methylbenzalpyruvate (rxn04721; conditional)
H2O + 2-Hydroxy-3-methylbenzalpyruvate <=> Pyruvate + 3-Methylsalicylaldehyde (rxn04722; conditional)
Pyruvate + Salicylaldehyde <=> H2O + trans-O-Hydroxybenzylidenepyruvate (rxn03484; conditional)
trans-O-Hydroxybenzylidenepyruvate <=> 2-Hydroxychromene-2-carboxylate (rxn03485; conditional)
NADH + O2 + H+ + 1-Methylnaphthalene => H2O + NAD + 1-Naphthalenemethanol (rxn04725; conditional)
NAD + 1-Naphthalenemethanol <=> NADH + H+ + 1-Naphthaldehyde (rxn04726; conditional)
H2O + NAD + 1-Naphthaldehyde <=> NADH + 2 H+ + 1-Naphthoic acid (rxn04727; conditional)
NADH + O2 + H+ + 1-Naphthoic acid => NAD + cis-1,2-Dihydroxy-1,2-dihydro-8-carboxynaphthalene (rxn04728; conditional)
O2 + 1,2-Dihydroxy-8-carboxynaphthalene => H+ + 2-Carboxy-2-hydroxy-8-carboxychromene (rxn04730; gapfilling)
2-Carboxy-2-hydroxy-8-carboxychromene <=> 2-Hydroxy-3-carboxybenzalpyruvate (rxn04731; conditional)
H2O + 2-Hydroxy-3-carboxybenzalpyruvate <=> Pyruvate + 3-Formylsalicylic acid (rxn04732; conditional)
H2O + O2 + 3-Formylsalicylic acid => H2O2 + H+ + 2-Hydroxyisophthalic acid (rxn04733; conditional)
H+ + 2-Hydroxyisophthalic acid => CO2 + SALC (rxn04734; conditional)
NADPH + O2 + H+ + SALC => H2O + NADP + Gentisate (rxn07524; conditional)
NADH + O2 + H+ + 2-Methylnaphthalene => H2O + NAD + (2-Naphthyl)methanol (rxn04735; conditional)
NAD + (2-Naphthyl)methanol <=> NADH + H+ + 2-Naphthaldehyde (rxn04736; conditional)
H2O + NAD + 2-Naphthaldehyde <=> NADH + 2 H+ + 2-Naphthoic acid (rxn04737; conditional)
2-Hydroxy-7-hydroxymethylchromene-2-carboxylate <=> 2-Hydroxy-4-hydroxymethylbenzalpyruvate (rxn04742; conditional)
H2O + 2-Hydroxy-4-hydroxymethylbenzalpyruvate <=> Pyruvate + 4-Hydroxymethylsalicylaldehyde (rxn04743; conditional)
H2O + NAD + 4-Hydroxymethylsalicylaldehyde <=> NADH + 2 H+ + 4-Hydroxymethylsalicylate (rxn04744; conditional)
NADH + O2 + 2 H+ + 4-Hydroxymethylsalicylate => H2O + NAD + CO2 + 4-Hydroxymethylcatechol (rxn04745; conditional)
  requires: Salicylate hydroxylase (EC 1.14.13.1)
NADH + O2 + H+ + 2-Methylnaphthalene => NAD + cis-1,2-Dihydroxy-1,2-dihydro-7-methylnaphthalene (rxn04746; conditional)
NADH + O2 + 2 H+ + m-Cresotic acid => H2O + NAD + CO2 + 4-Methylcatechol (rxn04748; conditional)
  requires: Salicylate hydroxylase (EC 1.14.13.1)
O2 + 1,2-Dihydroxynaphthalene-6-sulfonate => H+ + (Z)-4-(2-Hydroxy-5-sulfonatophenyl)-2-oxo-3-butenoate (rxn07498; gapfilling)
H2O + NAD + 3-Methylsalicylaldehyde <=> NADH + 2 H+ + 3-Methylsalicylate (rxn04723; conditional)
NADH + O2 + 2 H+ + 3-Methylsalicylate => H2O + NAD + CO2 + 3-Methylcatechol (rxn04724; conditional)
  requires: Salicylate hydroxylase (EC 1.14.13.1)
NADH + O2 + H+ + (2-Naphthyl)methanol => NAD + cis-1,2-Dihydroxy-1,2-dihydro-7-hydroxymethylnaphthalene (rxn04739; conditional)
NAD + cis-1,2-Dihydroxy-1,2-dihydro-7-hydroxymethylnaphthalene <=> NADH + H+ + 1,2-Dihydroxy-7-hydroxymethylnaphthalene (rxn04740; conditional)
O2 + 1,2-Dihydroxy-7-hydroxymethylnaphthalene => H+ + 2-Hydroxy-7-hydroxymethylchromene-2-carboxylate (rxn04741; gapfilling)